Schematic diagram of the carotenoid biosynthetic pathway in plants and green algae
Isolation and Characterization of a Lycopene ε-Cyclase Gene of Chlorella (Chromochloris) zofingiensis. Regulation of the Carotenogenic Pathway by Nitrogen and Light. Baldo F. Cordero, et al. Mar Drugs. 2012 Sep;10(9):2069-2088. PMC3475274, F1

Schematic diagram of the carotenoid biosynthetic pathway in plants and green algae. IPP, isopentenyl pyrophosphate; DMAPP, dimethylallyl pyrophosphate; GGPP, geranylgeranyl pyrophosphate; GGPPS, geranylgeranyl pyrophosphate synthase; PSY, phytoene synthase; PDS, phytoene desaturase; Z-ISO, 15-cis-ζ-carotene isomerase; ZDS, ζ-carotene isomerase; CRTISO, carotene isomerase; LCYe, lycopene ε-cyclase; LCYb, lycopene β-cyclase; P450e-CHY, cytochrome P450 ε-hydroxylase; P450b-CHY, cytochrome P450 β-hydroxylase; CHYb, carotene β-hydroxylase; BKT, β-carotene oxygenase; ZEP, zeaxanthin epoxidase; VDE, violaxanthin de-epoxidase; NSY, neoxanthin synthase.

Possible Homo sapiens genes, matched automatically to the figure's text: SLC26A4
